Type: protein
Organism: Homo sapiens

Curated causal relations that act on it:
1. F2R (Proteinase-activated receptor 1) up-regulates [this protein].
  Evidence (PMID 22972936; Homo sapiens): Par1 acts through g12/13 and rho gtpase to inhibit the lats1/2 kinase.
2. ADCYAP1R1 (Pituitary adenylate cyclase-activating polypeptide type I receptor) up-regulates the activity of [this protein] by binding.
  Evidence (PMID 37742189; Homo sapiens, HEK-293A cell; Subtype(s): G13; Source: Martemyanov; Cell line: HEK293T (Martemyanov); % of 1' G protein subtype (GproteinDb merged): 8%): Here, we quantitatively measure the enzymatic activity of GPCRs in living cells and reveal the G protein selectivity of 124 GPCRs with the exact rank order of their G protein preference. Using this information, we establish a classification of GPCRs by functional selectivity, discover the existence of a G12/13-coupled receptor, G15-coupled receptors, and a variety of subclasses for Gi/o-, Gq-, and Gs-coupled receptors, culminating in development of the predictive algorithm of G protein selectivity.
3. ADGRG1 (Adhesion G protein-coupled receptor G1) up-regulates the activity of [this protein] by binding.
  Evidence (PMID 31515243; Homo sapiens, brain): Binding of collagen III to ADGRG1 provides a canonical example of adhesion GPCR interactions with ECM proteins (Luo et al., 2011). Identified by an in vitro biotinylation/proteomics approach, extracellular interactions with collagen III were subsequently proven capable of activating ADGRG1-mediated signaling via Gα12/13 followed by RhoA activation to regulate corticogenesis
4. ADORA2A (Adenosine receptor A2a) up-regulates the activity of [this protein] by binding.
  Evidence (PMID 35302493; Homo sapiens, HEK-293A cell; Subtype(s): G13; Source: Bouvier; Cell line: HEK293T (Bouvier); % of 1' G protein subtype (GproteinDb merged): 47%): This study describes the development and validation of a genetically encoded ebBRET-based biosensor platform allowing live-cell mapping of GPCR-G protein coupling preferences covering 12 heterotrimeric G proteins. Profiling of 100 therapeutically relevant human GPCRs resulted in 1500 pathway-specific concentration-response curves and revealed a great diversity of coupling profiles ranging from exquisite selectivity to broad promiscuity.In our dataset, which is the first using unmodified GPCRs and Gα proteins (except for Gs), 29% of the receptors coupled to only one family, whereas others displayed more promiscuity by coupling to 2, 3, or 4 families (36%, 25%, and 10%, respectively).
5. ADORA2B (Adenosine receptor A2b) up-regulates the activity of [this protein] by binding.
  Evidence (PMID 37742189; Homo sapiens, HEK-293A cell; Subtype(s): G13; Source: Martemyanov; Cell line: HEK293T (Martemyanov); % of 1' G protein subtype (GproteinDb merged): 5%): Here, we quantitatively measure the enzymatic activity of GPCRs in living cells and reveal the G protein selectivity of 124 GPCRs with the exact rank order of their G protein preference. Using this information, we establish a classification of GPCRs by functional selectivity, discover the existence of a G12/13-coupled receptor, G15-coupled receptors, and a variety of subclasses for Gi/o-, Gq-, and Gs-coupled receptors, culminating in development of the predictive algorithm of G protein selectivity.
6. ADRA1A (Alpha-1A adrenergic receptor) up-regulates the activity of [this protein] by binding.
  Evidence (PMID 31160049; Homo sapiens, HEK-293A cell; GPCR-Ga dataset): Here we systematically quantified ligand-induced interactions between 148 GPCRs and all 11 unique G alpha subunit C-termini. For each receptor, we probed chimeric G alpha subunit activation via a transforming growth factor-alpha (TGF alpha) shedding response in HEK293 cells lacking endogenous Gq/11- and G12/13- signaling.   We defined positive coupling if any member of the subfamily scored LogRAi ≥ -1 and negative coupling if all of the members scored LogRAi < -1 (Figure 3A-B). ROC analysis gives AUC = 0.78 (Figure S4A) when considering high-confidence known coupling data and suggested a threshold of LogRAi ≥ -1.0 for defining true couplings.   The score associated to this interaction has a LogRAi ≥ -1.0.
7. ADRA2A (Alpha-2A adrenergic receptor) up-regulates the activity of [this protein] by binding.
  Evidence (PMID 35302493; Homo sapiens, HEK-293A cell; Subtype(s): G13; Source: Bouvier; Cell line: HEK293T (Bouvier); % of 1' G protein subtype (GproteinDb merged): 30%): This study describes the development and validation of a genetically encoded ebBRET-based biosensor platform allowing live-cell mapping of GPCR-G protein coupling preferences covering 12 heterotrimeric G proteins. Profiling of 100 therapeutically relevant human GPCRs resulted in 1500 pathway-specific concentration-response curves and revealed a great diversity of coupling profiles ranging from exquisite selectivity to broad promiscuity.In our dataset, which is the first using unmodified GPCRs and Gα proteins (except for Gs), 29% of the receptors coupled to only one family, whereas others displayed more promiscuity by coupling to 2, 3, or 4 families (36%, 25%, and 10%, respectively).
8. ADRA2C (Alpha-2C adrenergic receptor) up-regulates the activity of [this protein] by binding.
  Evidence (PMID 35302493; Homo sapiens, HEK-293A cell; Subtype(s): G13; Source: Bouvier; Cell line: HEK293T (Bouvier); % of 1' G protein subtype (GproteinDb merged): 28%): This study describes the development and validation of a genetically encoded ebBRET-based biosensor platform allowing live-cell mapping of GPCR-G protein coupling preferences covering 12 heterotrimeric G proteins. Profiling of 100 therapeutically relevant human GPCRs resulted in 1500 pathway-specific concentration-response curves and revealed a great diversity of coupling profiles ranging from exquisite selectivity to broad promiscuity.In our dataset, which is the first using unmodified GPCRs and Gα proteins (except for Gs), 29% of the receptors coupled to only one family, whereas others displayed more promiscuity by coupling to 2, 3, or 4 families (36%, 25%, and 10%, respectively).
9. ADRB1 (Beta-1 adrenergic receptor) up-regulates the activity of [this protein] by binding.
  Evidence (PMID 35302493; Homo sapiens, HEK-293A cell; Subtype(s): G13; Source: Bouvier; Cell line: HEK293T (Bouvier); % of 1' G protein subtype (GproteinDb merged): 27%): This study describes the development and validation of a genetically encoded ebBRET-based biosensor platform allowing live-cell mapping of GPCR-G protein coupling preferences covering 12 heterotrimeric G proteins. Profiling of 100 therapeutically relevant human GPCRs resulted in 1500 pathway-specific concentration-response curves and revealed a great diversity of coupling profiles ranging from exquisite selectivity to broad promiscuity.In our dataset, which is the first using unmodified GPCRs and Gα proteins (except for Gs), 29% of the receptors coupled to only one family, whereas others displayed more promiscuity by coupling to 2, 3, or 4 families (36%, 25%, and 10%, respectively).
10. AGTR1 (Type-1 angiotensin II receptor) up-regulates [this protein] by binding.
  Evidence (PMID 21289285; Homo sapiens): These results indicate that ang ii increases endothelial arginase activity/expression through galfa12/13 g proteins coupled to at(1) receptors and subsequent activation of rhoa/rock/p38 mapk pathways leading to endothelial dysfunction.
11. AGTR1 (Type-1 angiotensin II receptor) up-regulates the activity of [this protein] by binding.
  Evidence (PMID 35302493; Homo sapiens, HEK-293A cell; Subtype(s): G13; Source: Bouvier; Cell line: HEK293T (Bouvier); % of 1' G protein subtype (GproteinDb merged): 96%): This study describes the development and validation of a genetically encoded ebBRET-based biosensor platform allowing live-cell mapping of GPCR-G protein coupling preferences covering 12 heterotrimeric G proteins. Profiling of 100 therapeutically relevant human GPCRs resulted in 1500 pathway-specific concentration-response curves and revealed a great diversity of coupling profiles ranging from exquisite selectivity to broad promiscuity.In our dataset, which is the first using unmodified GPCRs and Gα proteins (except for Gs), 29% of the receptors coupled to only one family, whereas others displayed more promiscuity by coupling to 2, 3, or 4 families (36%, 25%, and 10%, respectively).
12. APLNR (Apelin receptor) up-regulates the activity of [this protein] by binding.
  Evidence (PMID 35302493; Homo sapiens, HEK-293A cell; Subtype(s): G13; Source: Bouvier; Cell line: HEK293T (Bouvier); % of 1' G protein subtype (GproteinDb merged): 32%): This study describes the development and validation of a genetically encoded ebBRET-based biosensor platform allowing live-cell mapping of GPCR-G protein coupling preferences covering 12 heterotrimeric G proteins. Profiling of 100 therapeutically relevant human GPCRs resulted in 1500 pathway-specific concentration-response curves and revealed a great diversity of coupling profiles ranging from exquisite selectivity to broad promiscuity.In our dataset, which is the first using unmodified GPCRs and Gα proteins (except for Gs), 29% of the receptors coupled to only one family, whereas others displayed more promiscuity by coupling to 2, 3, or 4 families (36%, 25%, and 10%, respectively).
13. AVPR2 (Vasopressin V2 receptor) up-regulates the activity of [this protein] by binding.
  Evidence (PMID 37742189; Homo sapiens, HEK-293A cell; Subtype(s): G13; Source: Bouvier, Martemyanov; Cell line: HEK293T (Bouvier, Martemyanov); % of 1' G protein subtype (GproteinDb merged): 41%): Here, we quantitatively measure the enzymatic activity of GPCRs in living cells and reveal the G protein selectivity of 124 GPCRs with the exact rank order of their G protein preference. Using this information, we establish a classification of GPCRs by functional selectivity, discover the existence of a G12/13-coupled receptor, G15-coupled receptors, and a variety of subclasses for Gi/o-, Gq-, and Gs-coupled receptors, culminating in development of the predictive algorithm of G protein selectivity.
14. BDKRB2 (B2 bradykinin receptor) up-regulates the activity of [this protein] by binding.
  Evidence (PMID 37742189; Homo sapiens, HEK-293A cell; Subtype(s): G13; Source: Bouvier, Martemyanov; Cell line: HEK293T (Bouvier, Martemyanov); % of 1' G protein subtype (GproteinDb merged): 52%): Here, we quantitatively measure the enzymatic activity of GPCRs in living cells and reveal the G protein selectivity of 124 GPCRs with the exact rank order of their G protein preference. Using this information, we establish a classification of GPCRs by functional selectivity, discover the existence of a G12/13-coupled receptor, G15-coupled receptors, and a variety of subclasses for Gi/o-, Gq-, and Gs-coupled receptors, culminating in development of the predictive algorithm of G protein selectivity.
  Evidence (PMID 35302493; Homo sapiens, HEK-293A cell; Subtype(s): G13; Source: Bouvier, Martemyanov; Cell line: HEK293T (Bouvier, Martemyanov); % of 1' G protein subtype (GproteinDb merged): 52%): This study describes the development and validation of a genetically encoded ebBRET-based biosensor platform allowing live-cell mapping of GPCR-G protein coupling preferences covering 12 heterotrimeric G proteins. Profiling of 100 therapeutically relevant human GPCRs resulted in 1500 pathway-specific concentration-response curves and revealed a great diversity of coupling profiles ranging from exquisite selectivity to broad promiscuity.In our dataset, which is the first using unmodified GPCRs and Gα proteins (except for Gs), 29% of the receptors coupled to only one family, whereas others displayed more promiscuity by coupling to 2, 3, or 4 families (36%, 25%, and 10%, respectively).
  Evidence (PMID 31160049; Homo sapiens, HEK-293A cell; GPCR-Ga dataset): Here we systematically quantified ligand-induced interactions between 148 GPCRs and all 11 unique G alpha subunit C-termini. For each receptor, we probed chimeric G alpha subunit activation via a transforming growth factor-alpha (TGF alpha) shedding response in HEK293 cells lacking endogenous Gq/11- and G12/13- signaling.   We defined positive coupling if any member of the subfamily scored LogRAi ≥ -1 and negative coupling if all of the members scored LogRAi < -1 (Figure 3A-B). ROC analysis gives AUC = 0.78 (Figure S4A) when considering high-confidence known coupling data and suggested a threshold of LogRAi ≥ -1.0 for defining true couplings.   The score associated to this interaction has a LogRAi ≥ -1.0.
15. CALCR (Calcitonin receptor) up-regulates the activity of [this protein] by binding.
  Evidence (PMID 37742189; Homo sapiens, HEK-293A cell; Subtype(s): G13; Source: Bouvier, Martemyanov; Cell line: HEK293T (Bouvier, Martemyanov); % of 1' G protein subtype (GproteinDb merged): 100%): Here, we quantitatively measure the enzymatic activity of GPCRs in living cells and reveal the G protein selectivity of 124 GPCRs with the exact rank order of their G protein preference. Using this information, we establish a classification of GPCRs by functional selectivity, discover the existence of a G12/13-coupled receptor, G15-coupled receptors, and a variety of subclasses for Gi/o-, Gq-, and Gs-coupled receptors, culminating in development of the predictive algorithm of G protein selectivity.
  Evidence (PMID 35302493; Homo sapiens, HEK-293A cell; Subtype(s): G13; Source: Bouvier, Martemyanov; Cell line: HEK293T (Bouvier, Martemyanov); % of 1' G protein subtype (GproteinDb merged): 100%): This study describes the development and validation of a genetically encoded ebBRET-based biosensor platform allowing live-cell mapping of GPCR-G protein coupling preferences covering 12 heterotrimeric G proteins. Profiling of 100 therapeutically relevant human GPCRs resulted in 1500 pathway-specific concentration-response curves and revealed a great diversity of coupling profiles ranging from exquisite selectivity to broad promiscuity.In our dataset, which is the first using unmodified GPCRs and Gα proteins (except for Gs), 29% of the receptors coupled to only one family, whereas others displayed more promiscuity by coupling to 2, 3, or 4 families (36%, 25%, and 10%, respectively).
16. CCKAR (Cholecystokinin receptor type A) up-regulates the activity of [this protein] by binding.
  Evidence (PMID 12853286; Mus, NIH-3T3 cell): Our studies indicate that CCK-A receptors inserted into NIH3T3 cells also activate RhoA through G12/13
  Evidence (PMID 35302493; Homo sapiens, HEK-293A cell; Subtype(s): G13; Source: Bouvier, Martemyanov; Cell line: HEK293T (Bouvier, Martemyanov); % of 1' G protein subtype (GproteinDb merged): 56%): This study describes the development and validation of a genetically encoded ebBRET-based biosensor platform allowing live-cell mapping of GPCR-G protein coupling preferences covering 12 heterotrimeric G proteins. Profiling of 100 therapeutically relevant human GPCRs resulted in 1500 pathway-specific concentration-response curves and revealed a great diversity of coupling profiles ranging from exquisite selectivity to broad promiscuity.In our dataset, which is the first using unmodified GPCRs and Gα proteins (except for Gs), 29% of the receptors coupled to only one family, whereas others displayed more promiscuity by coupling to 2, 3, or 4 families (36%, 25%, and 10%, respectively).
  Evidence (PMID 37742189; Homo sapiens, HEK-293A cell; Subtype(s): G13; Source: Bouvier, Martemyanov; Cell line: HEK293T (Bouvier, Martemyanov); % of 1' G protein subtype (GproteinDb merged): 56%): Here, we quantitatively measure the enzymatic activity of GPCRs in living cells and reveal the G protein selectivity of 124 GPCRs with the exact rank order of their G protein preference. Using this information, we establish a classification of GPCRs by functional selectivity, discover the existence of a G12/13-coupled receptor, G15-coupled receptors, and a variety of subclasses for Gi/o-, Gq-, and Gs-coupled receptors, culminating in development of the predictive algorithm of G protein selectivity.
17. CCKBR (Gastrin/cholecystokinin type B receptor) up-regulates the activity of [this protein] by binding.
  Evidence (PMID 37742189; Homo sapiens, HEK-293A cell; Subtype(s): G13; Source: Martemyanov; Cell line: HEK293T (Martemyanov); % of 1' G protein subtype (GproteinDb merged): 12%): Here, we quantitatively measure the enzymatic activity of GPCRs in living cells and reveal the G protein selectivity of 124 GPCRs with the exact rank order of their G protein preference. Using this information, we establish a classification of GPCRs by functional selectivity, discover the existence of a G12/13-coupled receptor, G15-coupled receptors, and a variety of subclasses for Gi/o-, Gq-, and Gs-coupled receptors, culminating in development of the predictive algorithm of G protein selectivity.
18. CNR1 (Cannabinoid receptor 1) up-regulates the activity of [this protein] by binding.
  Evidence (PMID 31160049; Homo sapiens, HEK-293A cell; GPCR-Ga dataset): Here we systematically quantified ligand-induced interactions between 148 GPCRs and all 11 unique G alpha subunit C-termini. For each receptor, we probed chimeric G alpha subunit activation via a transforming growth factor-alpha (TGF alpha) shedding response in HEK293 cells lacking endogenous Gq/11- and G12/13- signaling.   We defined positive coupling if any member of the subfamily scored LogRAi ≥ -1 and negative coupling if all of the members scored LogRAi < -1 (Figure 3A-B). ROC analysis gives AUC = 0.78 (Figure S4A) when considering high-confidence known coupling data and suggested a threshold of LogRAi ≥ -1.0 for defining true couplings.   The score associated to this interaction has a LogRAi ≥ -1.0.
  Evidence (PMID 35302493; Homo sapiens, HEK-293A cell; Subtype(s): G13; Source: Bouvier; Cell line: HEK293T (Bouvier); % of 1' G protein subtype (GproteinDb merged): 44%): This study describes the development and validation of a genetically encoded ebBRET-based biosensor platform allowing live-cell mapping of GPCR-G protein coupling preferences covering 12 heterotrimeric G proteins. Profiling of 100 therapeutically relevant human GPCRs resulted in 1500 pathway-specific concentration-response curves and revealed a great diversity of coupling profiles ranging from exquisite selectivity to broad promiscuity.In our dataset, which is the first using unmodified GPCRs and Gα proteins (except for Gs), 29% of the receptors coupled to only one family, whereas others displayed more promiscuity by coupling to 2, 3, or 4 families (36%, 25%, and 10%, respectively).
19. CRHR1 (Corticotropin-releasing hormone receptor 1) up-regulates the activity of [this protein] by binding.
  Evidence (PMID 37742189; Homo sapiens, HEK-293A cell; Subtype(s): G13; Source: Bouvier, Martemyanov; Cell line: HEK293T (Bouvier, Martemyanov); % of 1' G protein subtype (GproteinDb merged): 51%): Here, we quantitatively measure the enzymatic activity of GPCRs in living cells and reveal the G protein selectivity of 124 GPCRs with the exact rank order of their G protein preference. Using this information, we establish a classification of GPCRs by functional selectivity, discover the existence of a G12/13-coupled receptor, G15-coupled receptors, and a variety of subclasses for Gi/o-, Gq-, and Gs-coupled receptors, culminating in development of the predictive algorithm of G protein selectivity.
  Evidence (PMID 35302493; Homo sapiens, HEK-293A cell; Subtype(s): G13; Source: Bouvier, Martemyanov; Cell line: HEK293T (Bouvier, Martemyanov); % of 1' G protein subtype (GproteinDb merged): 51%): This study describes the development and validation of a genetically encoded ebBRET-based biosensor platform allowing live-cell mapping of GPCR-G protein coupling preferences covering 12 heterotrimeric G proteins. Profiling of 100 therapeutically relevant human GPCRs resulted in 1500 pathway-specific concentration-response curves and revealed a great diversity of coupling profiles ranging from exquisite selectivity to broad promiscuity.In our dataset, which is the first using unmodified GPCRs and Gα proteins (except for Gs), 29% of the receptors coupled to only one family, whereas others displayed more promiscuity by coupling to 2, 3, or 4 families (36%, 25%, and 10%, respectively).
20. CYSLTR2 (Cysteinyl leukotriene receptor 2) up-regulates the activity of [this protein] by binding.
  Evidence (PMID 35302493; Homo sapiens, HEK-293A cell; Subtype(s): G13; Source: Bouvier; Cell line: HEK293T (Bouvier); % of 1' G protein subtype (GproteinDb merged): 87%): This study describes the development and validation of a genetically encoded ebBRET-based biosensor platform allowing live-cell mapping of GPCR-G protein coupling preferences covering 12 heterotrimeric G proteins. Profiling of 100 therapeutically relevant human GPCRs resulted in 1500 pathway-specific concentration-response curves and revealed a great diversity of coupling profiles ranging from exquisite selectivity to broad promiscuity.In our dataset, which is the first using unmodified GPCRs and Gα proteins (except for Gs), 29% of the receptors coupled to only one family, whereas others displayed more promiscuity by coupling to 2, 3, or 4 families (36%, 25%, and 10%, respectively).
21. EDNRA (Endothelin-1 receptor) up-regulates [this protein] by binding.
  Evidence (PMID 10199825; Homo sapiens, kidney): We studied the ability of et receptors to activate galfa13 using an assay for g protein alfa-chain activation that is based on the fact that an activated (gtp-bound) alfa-chain is resistant to trypsinization compared with an inactive (gdp-bound) alfa-chain.
22. EDNRA (Endothelin-1 receptor) up-regulates the activity of [this protein] by binding.
  Evidence (PMID 37742189; Homo sapiens, HEK-293A cell; Subtype(s): G13; Source: Bouvier, Martemyanov; Cell line: HEK293T (Bouvier, Martemyanov); % of 1' G protein subtype (GproteinDb merged): 55%): Here, we quantitatively measure the enzymatic activity of GPCRs in living cells and reveal the G protein selectivity of 124 GPCRs with the exact rank order of their G protein preference. Using this information, we establish a classification of GPCRs by functional selectivity, discover the existence of a G12/13-coupled receptor, G15-coupled receptors, and a variety of subclasses for Gi/o-, Gq-, and Gs-coupled receptors, culminating in development of the predictive algorithm of G protein selectivity.
  Evidence (PMID 35302493; Homo sapiens, HEK-293A cell; Subtype(s): G13; Source: Bouvier, Martemyanov; Cell line: HEK293T (Bouvier, Martemyanov); % of 1' G protein subtype (GproteinDb merged): 55%): This study describes the development and validation of a genetically encoded ebBRET-based biosensor platform allowing live-cell mapping of GPCR-G protein coupling preferences covering 12 heterotrimeric G proteins. Profiling of 100 therapeutically relevant human GPCRs resulted in 1500 pathway-specific concentration-response curves and revealed a great diversity of coupling profiles ranging from exquisite selectivity to broad promiscuity.In our dataset, which is the first using unmodified GPCRs and Gα proteins (except for Gs), 29% of the receptors coupled to only one family, whereas others displayed more promiscuity by coupling to 2, 3, or 4 families (36%, 25%, and 10%, respectively).
23. EDNRB (Endothelin receptor type B) up-regulates the activity of [this protein] by binding.
  Evidence (PMID 37742189; Homo sapiens, HEK-293A cell; Subtype(s): G13; Source: Martemyanov; Cell line: HEK293T (Martemyanov); % of 1' G protein subtype (GproteinDb merged): 20%): Here, we quantitatively measure the enzymatic activity of GPCRs in living cells and reveal the G protein selectivity of 124 GPCRs with the exact rank order of their G protein preference. Using this information, we establish a classification of GPCRs by functional selectivity, discover the existence of a G12/13-coupled receptor, G15-coupled receptors, and a variety of subclasses for Gi/o-, Gq-, and Gs-coupled receptors, culminating in development of the predictive algorithm of G protein selectivity.
24. F2R (Proteinase-activated receptor 1) up-regulates the activity of [this protein] by binding.
  Evidence (PMID 35302493; Homo sapiens, HEK-293A cell; Subtype(s): G13; Source: Bouvier; Cell line: HEK293T (Bouvier); % of 1' G protein subtype (GproteinDb merged): 100%): This study describes the development and validation of a genetically encoded ebBRET-based biosensor platform allowing live-cell mapping of GPCR-G protein coupling preferences covering 12 heterotrimeric G proteins. Profiling of 100 therapeutically relevant human GPCRs resulted in 1500 pathway-specific concentration-response curves and revealed a great diversity of coupling profiles ranging from exquisite selectivity to broad promiscuity.In our dataset, which is the first using unmodified GPCRs and Gα proteins (except for Gs), 29% of the receptors coupled to only one family, whereas others displayed more promiscuity by coupling to 2, 3, or 4 families (36%, 25%, and 10%, respectively).
25. F2R (Proteinase-activated receptor 1) up-regulates [this protein] by binding.
  Evidence (PMID 22318735; Homo sapiens): The protease-activated receptors (PAR)2 are a class of G protein-coupled receptors (GPCR) that are activated by the proteolysis of the N-terminal exodomain. Upon proteolysis, the newly formed n terminus acts as a tethered ligand that activates the receptor and initiates signaling cascades through multiple g proteins (galfaq, galfai, and galfa12/13).
26. F2RL1 (Proteinase-activated receptor 2) up-regulates the activity of [this protein] by binding.
  Evidence (PMID 35302493; Homo sapiens, HEK-293A cell; Subtype(s): G13; Source: Bouvier; Cell line: HEK293T (Bouvier); % of 1' G protein subtype (GproteinDb merged): 97%): This study describes the development and validation of a genetically encoded ebBRET-based biosensor platform allowing live-cell mapping of GPCR-G protein coupling preferences covering 12 heterotrimeric G proteins. Profiling of 100 therapeutically relevant human GPCRs resulted in 1500 pathway-specific concentration-response curves and revealed a great diversity of coupling profiles ranging from exquisite selectivity to broad promiscuity.In our dataset, which is the first using unmodified GPCRs and Gα proteins (except for Gs), 29% of the receptors coupled to only one family, whereas others displayed more promiscuity by coupling to 2, 3, or 4 families (36%, 25%, and 10%, respectively).
27. F2RL3 (Proteinase-activated receptor 4) up-regulates [this protein] by binding.
  Evidence (PMID 22318735; Homo sapiens): Upon proteolysis, the newly formed n terminus acts as a tethered ligand that activates the receptor and initiates signaling cascades through multiple g proteins (galfaq, galfai, and galfa12/13)
28. FFAR2 (Free fatty acid receptor 2) up-regulates the activity of [this protein] by binding.
  Evidence (PMID 31160049; Homo sapiens, HEK-293A cell; GPCR-Ga dataset): Here we systematically quantified ligand-induced interactions between 148 GPCRs and all 11 unique G alpha subunit C-termini. For each receptor, we probed chimeric G alpha subunit activation via a transforming growth factor-alpha (TGF alpha) shedding response in HEK293 cells lacking endogenous Gq/11- and G12/13- signaling.   We defined positive coupling if any member of the subfamily scored LogRAi ≥ -1 and negative coupling if all of the members scored LogRAi < -1 (Figure 3A-B). ROC analysis gives AUC = 0.78 (Figure S4A) when considering high-confidence known coupling data and suggested a threshold of LogRAi ≥ -1.0 for defining true couplings.   The score associated to this interaction has a LogRAi ≥ -1.0.
29. FZD3 (Frizzled-3) up-regulates [this protein] by binding.
  Evidence (PMID 14977528; Homo sapiens): Gpcrs signal through four relatively small families of galfa proteins (galfas, galfai/o, galfaq, and galfa12/13), and if fzd receptors are classic gpcrs, they should signal through one of these four galfa families.
30. GALR2 (Galanin receptor type 2) up-regulates the activity of [this protein] by binding.
  Evidence (PMID 31160049; Homo sapiens, HEK-293A cell; GPCR-Ga dataset): Here we systematically quantified ligand-induced interactions between 148 GPCRs and all 11 unique G alpha subunit C-termini. For each receptor, we probed chimeric G alpha subunit activation via a transforming growth factor-alpha (TGF alpha) shedding response in HEK293 cells lacking endogenous Gq/11- and G12/13- signaling.   We defined positive coupling if any member of the subfamily scored LogRAi ≥ -1 and negative coupling if all of the members scored LogRAi < -1 (Figure 3A-B). ROC analysis gives AUC = 0.78 (Figure S4A) when considering high-confidence known coupling data and suggested a threshold of LogRAi ≥ -1.0 for defining true couplings.   The score associated to this interaction has a LogRAi ≥ -1.0.
  Evidence (PMID 37742189; Homo sapiens, HEK-293A cell; Subtype(s): G13; Source: Martemyanov; Cell line: HEK293T (Martemyanov); % of 1' G protein subtype (GproteinDb merged): 17%): Here, we quantitatively measure the enzymatic activity of GPCRs in living cells and reveal the G protein selectivity of 124 GPCRs with the exact rank order of their G protein preference. Using this information, we establish a classification of GPCRs by functional selectivity, discover the existence of a G12/13-coupled receptor, G15-coupled receptors, and a variety of subclasses for Gi/o-, Gq-, and Gs-coupled receptors, culminating in development of the predictive algorithm of G protein selectivity.
31. GCGR (Glucagon receptor) up-regulates the activity of [this protein] by binding.
  Evidence (PMID 35302493; Homo sapiens, HEK-293A cell; Subtype(s): G13; Source: Bouvier; Cell line: HEK293T (Bouvier); % of 1' G protein subtype (GproteinDb merged): 33%): This study describes the development and validation of a genetically encoded ebBRET-based biosensor platform allowing live-cell mapping of GPCR-G protein coupling preferences covering 12 heterotrimeric G proteins. Profiling of 100 therapeutically relevant human GPCRs resulted in 1500 pathway-specific concentration-response curves and revealed a great diversity of coupling profiles ranging from exquisite selectivity to broad promiscuity.In our dataset, which is the first using unmodified GPCRs and Gα proteins (except for Gs), 29% of the receptors coupled to only one family, whereas others displayed more promiscuity by coupling to 2, 3, or 4 families (36%, 25%, and 10%, respectively).
32. GHSR (Growth hormone secretagogue receptor type 1) up-regulates the activity of [this protein] by binding.
  Evidence (PMID 35302493; Homo sapiens, HEK-293A cell; Subtype(s): G13; Source: Bouvier; Cell line: HEK293T (Bouvier); % of 1' G protein subtype (GproteinDb merged): 90%): This study describes the development and validation of a genetically encoded ebBRET-based biosensor platform allowing live-cell mapping of GPCR-G protein coupling preferences covering 12 heterotrimeric G proteins. Profiling of 100 therapeutically relevant human GPCRs resulted in 1500 pathway-specific concentration-response curves and revealed a great diversity of coupling profiles ranging from exquisite selectivity to broad promiscuity.In our dataset, which is the first using unmodified GPCRs and Gα proteins (except for Gs), 29% of the receptors coupled to only one family, whereas others displayed more promiscuity by coupling to 2, 3, or 4 families (36%, 25%, and 10%, respectively).
33. GLP1R (Glucagon-like peptide 1 receptor) up-regulates the activity of [this protein] by binding.
  Evidence (PMID 35302493; Homo sapiens, HEK-293A cell; Subtype(s): G13; Source: Bouvier; Cell line: HEK293T (Bouvier); % of 1' G protein subtype (GproteinDb merged): 36%): This study describes the development and validation of a genetically encoded ebBRET-based biosensor platform allowing live-cell mapping of GPCR-G protein coupling preferences covering 12 heterotrimeric G proteins. Profiling of 100 therapeutically relevant human GPCRs resulted in 1500 pathway-specific concentration-response curves and revealed a great diversity of coupling profiles ranging from exquisite selectivity to broad promiscuity.In our dataset, which is the first using unmodified GPCRs and Gα proteins (except for Gs), 29% of the receptors coupled to only one family, whereas others displayed more promiscuity by coupling to 2, 3, or 4 families (36%, 25%, and 10%, respectively).
34. GPCR (protein family) up-regulates the activity of [this protein] by binding.
  Evidence (PMID 31160049; Homo sapiens): Here we systematically quantified ligand-induced interactions between 148 GPCRs and all 11 unique G alpha subunit C-termini. For each receptor, we probed chimeric G alpha subunit activation via a transforming growth factor-alpha (TGF alpha) shedding response in HEK293 cells lacking endogenous Gq/11- and G12/13- signaling.   We defined positive coupling if any member of the subfamily scored LogRAi ≥ -1 and negative coupling if all of the members scored LogRAi < -1 (Figure 3A-B). ROC analysis gives AUC = 0.78 (Figure S4A) when considering high-confidence known coupling data and suggested a threshold of LogRAi ≥ -1.0 for defining true couplings.   The score associated to this interaction has a LogRAi ≥ -1.0.
35. GPR132 (Probable G protein-coupled receptor 132) up-regulates the activity of [this protein] by binding.
  Evidence (PMID 33886554; Homo sapiens, HEK-293A cell): Using this threshold G protein coupling was detected for 22 of the 48 receptors and 48 of the 240 pairings in our sample (Fig 3; S1 File). We detected constitutive coupling of 18 receptors to Gi1, 8 receptors to Gs, 6 receptors to Gq, 7 receptors to G13, and 9 receptors to G15. Of the 22 profiled receptors 11 are annotated for G protein coupling in the IUPHAR Guide to Pharmacology (GtoPdb), and within this set there was excellent agreement between our results and annotated coupling
36. GPR139 (Probable G protein-coupled receptor 139) up-regulates the activity of [this protein] by binding.
  Evidence (PMID 33886554; Homo sapiens, HBL-7 cell; Subtype(s): G13; Source: Lambert; Cell line: HEK293 (Lambert); % of 1' G protein subtype (GproteinDb merged): 24%): Using this threshold G protein coupling was detected for 22 of the 48 receptors and 48 of the 240 pairings in our sample (Fig 3; S1 File). We detected constitutive coupling of 18 receptors to Gi1, 8 receptors to Gs, 6 receptors to Gq, 7 receptors to G13, and 9 receptors to G15. Of the 22 profiled receptors 11 are annotated for G protein coupling in the IUPHAR Guide to Pharmacology (GtoPdb), and within this set there was excellent agreement between our results and annotated coupling
37. GPR174 (Probable G protein-coupled receptor 174) up-regulates the activity of [this protein] by binding.
  Evidence (PMID 31160049; Homo sapiens, HEK-293A cell; GPCR-Ga dataset): Here we systematically quantified ligand-induced interactions between 148 GPCRs and all 11 unique G alpha subunit C-termini. For each receptor, we probed chimeric G alpha subunit activation via a transforming growth factor-alpha (TGF alpha) shedding response in HEK293 cells lacking endogenous Gq/11- and G12/13- signaling.   We defined positive coupling if any member of the subfamily scored LogRAi ≥ -1 and negative coupling if all of the members scored LogRAi < -1 (Figure 3A-B). ROC analysis gives AUC = 0.78 (Figure S4A) when considering high-confidence known coupling data and suggested a threshold of LogRAi ≥ -1.0 for defining true couplings.   The score associated to this interaction has a LogRAi ≥ -1.0.
  Evidence (PMID 33886554; Homo sapiens, HBL-10 cell; Subtype(s): G13; Source: Lambert; Cell line: HEK293 (Lambert); % of 1' G protein subtype (GproteinDb merged): 41%): Using this threshold G protein coupling was detected for 22 of the 48 receptors and 48 of the 240 pairings in our sample (Fig 3; S1 File). We detected constitutive coupling of 18 receptors to Gi1, 8 receptors to Gs, 6 receptors to Gq, 7 receptors to G13, and 9 receptors to G15. Of the 22 profiled receptors 11 are annotated for G protein coupling in the IUPHAR Guide to Pharmacology (GtoPdb), and within this set there was excellent agreement between our results and annotated coupling
38. GPR35 (G protein-coupled receptor 35) up-regulates the activity of [this protein] by binding.
  Evidence (PMID 31160049; Homo sapiens, HEK-293A cell; GPCR-Ga dataset): Here we systematically quantified ligand-induced interactions between 148 GPCRs and all 11 unique G alpha subunit C-termini. For each receptor, we probed chimeric G alpha subunit activation via a transforming growth factor-alpha (TGF alpha) shedding response in HEK293 cells lacking endogenous Gq/11- and G12/13- signaling.   We defined positive coupling if any member of the subfamily scored LogRAi ≥ -1 and negative coupling if all of the members scored LogRAi < -1 (Figure 3A-B). ROC analysis gives AUC = 0.78 (Figure S4A) when considering high-confidence known coupling data and suggested a threshold of LogRAi ≥ -1.0 for defining true couplings.   The score associated to this interaction has a LogRAi ≥ -1.0.
39. GPR39 (G protein-coupled receptor 39) up-regulates the activity of [this protein] by binding.
  Evidence (PMID 35302493; Homo sapiens, HEK-293A cell; Subtype(s): G13; Source: Bouvier; Cell line: HEK293T (Bouvier); % of 1' G protein subtype (GproteinDb merged): 100%): This study describes the development and validation of a genetically encoded ebBRET-based biosensor platform allowing live-cell mapping of GPCR-G protein coupling preferences covering 12 heterotrimeric G proteins. Profiling of 100 therapeutically relevant human GPCRs resulted in 1500 pathway-specific concentration-response curves and revealed a great diversity of coupling profiles ranging from exquisite selectivity to broad promiscuity.In our dataset, which is the first using unmodified GPCRs and Gα proteins (except for Gs), 29% of the receptors coupled to only one family, whereas others displayed more promiscuity by coupling to 2, 3, or 4 families (36%, 25%, and 10%, respectively).
40. GPR4 (G protein-coupled receptor 4) up-regulates the activity of [this protein] by binding.
  Evidence (PMID 33886554; Homo sapiens, MCF-12A cell; Subtype(s): G13; Source: Lambert; Cell line: HEK293 (Lambert); % of 1' G protein subtype (GproteinDb merged): 50%): Using this threshold G protein coupling was detected for 22 of the 48 receptors and 48 of the 240 pairings in our sample (Fig 3; S1 File). We detected constitutive coupling of 18 receptors to Gi1, 8 receptors to Gs, 6 receptors to Gq, 7 receptors to G13, and 9 receptors to G15. Of the 22 profiled receptors 11 are annotated for G protein coupling in the IUPHAR Guide to Pharmacology (GtoPdb), and within this set there was excellent agreement between our results and annotated coupling
41. GPR55 (G protein-coupled receptor 55) up-regulates the activity of [this protein] by binding.
  Evidence (PMID 31160049; Homo sapiens, HEK-293A cell; GPCR-Ga dataset): Here we systematically quantified ligand-induced interactions between 148 GPCRs and all 11 unique G alpha subunit C-termini. For each receptor, we probed chimeric G alpha subunit activation via a transforming growth factor-alpha (TGF alpha) shedding response in HEK293 cells lacking endogenous Gq/11- and G12/13- signaling.   We defined positive coupling if any member of the subfamily scored LogRAi ≥ -1 and negative coupling if all of the members scored LogRAi < -1 (Figure 3A-B). ROC analysis gives AUC = 0.78 (Figure S4A) when considering high-confidence known coupling data and suggested a threshold of LogRAi ≥ -1.0 for defining true couplings.   The score associated to this interaction has a LogRAi ≥ -1.0.
42. GPR65 (G protein-coupled receptor 65) up-regulates the activity of [this protein] by binding.
  Evidence (PMID 33886554; Homo sapiens, HEK-293A cell; Subtype(s): G13; Source: Bouvier, Lambert; Cell line: HEK293T (Bouvier); HEK293 (Lambert); % of 1' G protein subtype (GproteinDb merged): 100%)
  Evidence (PMID 35302493; Homo sapiens, HEK-293A cell; Subtype(s): G13; Source: Bouvier, Lambert; Cell line: HEK293T (Bouvier); HEK293 (Lambert); % of 1' G protein subtype (GproteinDb merged): 100%): This study describes the development and validation of a genetically encoded ebBRET-based biosensor platform allowing live-cell mapping of GPCR-G protein coupling preferences covering 12 heterotrimeric G proteins. Profiling of 100 therapeutically relevant human GPCRs resulted in 1500 pathway-specific concentration-response curves and revealed a great diversity of coupling profiles ranging from exquisite selectivity to broad promiscuity.In our dataset, which is the first using unmodified GPCRs and Gα proteins (except for Gs), 29% of the receptors coupled to only one family, whereas others displayed more promiscuity by coupling to 2, 3, or 4 families (36%, 25%, and 10%, respectively).
43. GPR68 (G protein-coupled receptor 68) up-regulates the activity of [this protein] by binding.
  Evidence (PMID 33886554; Homo sapiens, HEK-293A cell; Subtype(s): G13; Source: Bouvier, Lambert; Cell line: HEK293T (Bouvier); HEK293 (Lambert); % of 1' G protein subtype (GproteinDb merged): 100%)
  Evidence (PMID 35302493; Homo sapiens, HEK-293A cell; Subtype(s): G13; Source: Bouvier, Lambert; Cell line: HEK293T (Bouvier); HEK293 (Lambert); % of 1' G protein subtype (GproteinDb merged): 100%): This study describes the development and validation of a genetically encoded ebBRET-based biosensor platform allowing live-cell mapping of GPCR-G protein coupling preferences covering 12 heterotrimeric G proteins. Profiling of 100 therapeutically relevant human GPCRs resulted in 1500 pathway-specific concentration-response curves and revealed a great diversity of coupling profiles ranging from exquisite selectivity to broad promiscuity.In our dataset, which is the first using unmodified GPCRs and Gα proteins (except for Gs), 29% of the receptors coupled to only one family, whereas others displayed more promiscuity by coupling to 2, 3, or 4 families (36%, 25%, and 10%, respectively).
44. GRPR (Gastrin-releasing peptide receptor) up-regulates the activity of [this protein] by binding.
  Evidence (PMID 37742189; Homo sapiens, HEK-293A cell; Subtype(s): G13; Source: Martemyanov; Cell line: HEK293T (Martemyanov); % of 1' G protein subtype (GproteinDb merged): 6%): Here, we quantitatively measure the enzymatic activity of GPCRs in living cells and reveal the G protein selectivity of 124 GPCRs with the exact rank order of their G protein preference. Using this information, we establish a classification of GPCRs by functional selectivity, discover the existence of a G12/13-coupled receptor, G15-coupled receptors, and a variety of subclasses for Gi/o-, Gq-, and Gs-coupled receptors, culminating in development of the predictive algorithm of G protein selectivity.
45. HCAR2 (Hydroxycarboxylic acid receptor 2) up-regulates the activity of [this protein] by binding.
  Evidence (PMID 35302493; Homo sapiens, HEK-293A cell; Subtype(s): G13; Source: Bouvier; Cell line: HEK293T (Bouvier); % of 1' G protein subtype (GproteinDb merged): 82%): This study describes the development and validation of a genetically encoded ebBRET-based biosensor platform allowing live-cell mapping of GPCR-G protein coupling preferences covering 12 heterotrimeric G proteins. Profiling of 100 therapeutically relevant human GPCRs resulted in 1500 pathway-specific concentration-response curves and revealed a great diversity of coupling profiles ranging from exquisite selectivity to broad promiscuity.In our dataset, which is the first using unmodified GPCRs and Gα proteins (except for Gs), 29% of the receptors coupled to only one family, whereas others displayed more promiscuity by coupling to 2, 3, or 4 families (36%, 25%, and 10%, respectively).
46. HCAR3 (Hydroxycarboxylic acid receptor 3) up-regulates the activity of [this protein] by binding.
  Evidence (PMID 35302493; Homo sapiens, HEK-293A cell; Subtype(s): G13; Source: Bouvier; Cell line: HEK293T (Bouvier); % of 1' G protein subtype (GproteinDb merged): 61%): This study describes the development and validation of a genetically encoded ebBRET-based biosensor platform allowing live-cell mapping of GPCR-G protein coupling preferences covering 12 heterotrimeric G proteins. Profiling of 100 therapeutically relevant human GPCRs resulted in 1500 pathway-specific concentration-response curves and revealed a great diversity of coupling profiles ranging from exquisite selectivity to broad promiscuity.In our dataset, which is the first using unmodified GPCRs and Gα proteins (except for Gs), 29% of the receptors coupled to only one family, whereas others displayed more promiscuity by coupling to 2, 3, or 4 families (36%, 25%, and 10%, respectively).
47. HCRTR1 (Orexin/Hypocretin receptor type 1) up-regulates the activity of [this protein] by binding.
  Evidence (PMID 37742189; Homo sapiens, HEK-293A cell; Subtype(s): G13; Source: Martemyanov; Cell line: HEK293T (Martemyanov); % of 1' G protein subtype (GproteinDb merged): 23%): Here, we quantitatively measure the enzymatic activity of GPCRs in living cells and reveal the G protein selectivity of 124 GPCRs with the exact rank order of their G protein preference. Using this information, we establish a classification of GPCRs by functional selectivity, discover the existence of a G12/13-coupled receptor, G15-coupled receptors, and a variety of subclasses for Gi/o-, Gq-, and Gs-coupled receptors, culminating in development of the predictive algorithm of G protein selectivity.

Regulated entity: GNA13 (part 1 of 2)
Identifier: Q14344
Protein name: Guanine nucleotide-binding protein subunit alpha-13